Reaction: beta-D-glucose + (-)-maackiain = Trifolirhizin + H2O
Mass and charge balanced.
Compounds:
- beta-D-glucose (MNXM1364060; chebi:15903), C6H12O6, charge 0, SMILES OC[C@H]1O[C@@H](O)[C@H](O)[C@@H](O)[C@@H]1O
- (-)-maackiain (MNXM734438; chebi:99), C16H12O5, charge 0, SMILES OC1=CC2=C(C=C1)[C@@H]1OC3=CC4=C(C=C3[C@@H]1CO2)OCO4
- Trifolirhizin (MNXM733493; chebi:9714), C22H22O10, charge 0, SMILES OC[C@H]1O[C@@H](OC2=CC3=C(C=C2)[C@@H]2OC4=CC5=C(C=C4[C@@H]2CO3)OCO5)[C@H](O)[C@@H](O)[C@@H]1O
- H2O (WATER; mnx:WATER), H2O, charge 0, SMILES [H]O[H]

The same reaction in each source database:
- ModelSEED: H2O + Trifolirhizin = beta-D-Glucose + (-)-Maackiain

Names: (-)-maackiain-3-O-glucoside beta-glucosidase; RXN-4322.c

Source identifiers: ModelSEED rxn23931
MetaNetX MNXR176810
